ERK1/2-mediated regulation of the BCL2 protein family
That which does not kill me makes me stronger; combining ERK1/2 pathway inhibitors and BH3 mimetics to kill tumour cells and prevent acquired resistance. Matthew J Sale, et al. Br J Pharmacol. 2013 Aug;169(8):1708-1722. PMC3753831, F2

ERK1/2-mediated regulation of the BCL2 protein family. ERK1/2 activation by RTK signalling, mutant RAS or mutant BRAF (shown, yellow star) has pleiotropic effects on the expression and/or activity of BCL2 family members. The BH3-only protein BIM is phosphorylated by ERK1/2 on at least three sites, marking BIM for ubiquitination and subsequent degradation by the 26S proteasome. ERK1/2 also negatively regulates the expression and/or activity of BMF through incompletely understood mechanisms. Activation of RSK by ERK1/2 promotes BAD phosphorylation, which creates a 14-3-3 binding site and sequesters BAD away from the mitochondria. MCL1 stability is subject to reciprocal regulation by the actions of ERK1/2 and GSK3. Phosphorylation of MCL1 by ERK1/2 stabilizes MCL1, whereas GSK3-mediated phosphorylation promotes MCL1 degradation. In the nucleus, ERK1/2 influences the transcription of BCL2 family members. Activation of ERK1/2-dependent RSK and MSK1/2 activates CREB, which promotes transcription of the pro-survival genes BCL2, BCL-XL and MCL1. ELK1 activation by ERK1/2 may also augment MCL1 transcription. ERK1/2 promotes the degradation of FOXO3, thereby inhibiting FOXO3-dependent transcription of pro-apoptotic BIM and PUMA. In contrast to other pro-apoptotic BH3-only proteins, ERK1/2 signalling induces the expression of NOXA mRNA and protein. Thus, with the exception of NOXA, tumour cell ERK1/2 signalling typically promotes the expression of pro-survival factors, and represses the expression and/or activity pro-apoptotic BCL2 family members.

Possible Homo sapiens genes, matched automatically to the figure's text: BRAF, BAD, BMF, MCL1, BCL2, FOXO3, ELK1
